IL-6/STAT3 Is a Promising Therapeutic Target for Hepatocellular Carcinoma
IL-6/STAT3 Is a Promising Therapeutic Target for Hepatocellular Carcinoma. Junnv Xu, et al. Front Oncol. 2021;11:760971. PMC8714735, F3

Activation of the IL-6/STAT3 signaling pathway. Liver tissue cell is infected with hepatitis B virus(HBV) or hepatitis B virus(HCV), the viruses promote liver tissue cell to secretion of IL-6, IL-6 binds to the cellular surface receptor, thereby phosphorylating the JAK protein and phosphorylating the STAT3 monomer to form a STAT3 dimer. Phosphorylated STAT3 dimers are transported to the nucleus, promoting the transcription of targeted genes. The activated STAT3 complex is transferred from the cytoplasm to the nucleus to initiate transcription of STAT3 targeted genes (including Bcl-xL, Bcl-2, VEGF, Src, CXCR4, MMP2/9, etc.) and thus participate in cancer cell proliferation, apoptosis, invasion, metastasis etc. PIAS, SOCS, and PTP are negative regulators of IL-6/STAT 3 by inhibiting the activation of JAK or STAT3 phosphorylation itself.

Candidate Homo sapiens genes, from OCR of the figure and alias matching: STAT3, AFP, EPCAM, CD24, CXCR4, SRC
